3,5-dimethylaminophenol
Cricetulus griseus, Comparative Toxicogenomics Database, MeSH C000602261

3,5-dimethylaminophenol results in decreased activity of protein:
- CAT, GPX1, GSR (PMID 25178734)

3,5-dimethylaminophenol results in increased mutagenesis of gene:
- HPRT1 (PMID 25178734)

Interactions in context:
- Ascorbic Acid inhibits the reaction [3,5-dimethylaminophenol results in decreased activity of CAT protein] (PMID 25178734)
- Ascorbic Acid inhibits the reaction [3,5-dimethylaminophenol results in decreased activity of GPX1 protein] (PMID 25178734)
- Ascorbic Acid inhibits the reaction [3,5-dimethylaminophenol results in decreased activity of GSR protein] (PMID 25178734)
- Ascorbic Acid inhibits the reaction [3,5-dimethylaminophenol results in increased mutagenesis of HPRT1 gene] (PMID 25178734)

Effects on cell and tissue processes:
- 3,5-dimethylaminophenol results in increased cell death, in Ovary, Cell Line (PMID 25178734)
- Ascorbic Acid inhibits the reaction [3,5-dimethylaminophenol results in increased cell death], in Ovary, Cell Line (PMID 25178734)
- 3,5-dimethylaminophenol results in decreased cell growth, in Ovary, Cell Line (PMID 25178734)
- Ascorbic Acid inhibits the reaction [3,5-dimethylaminophenol results in decreased cell growth], in Ovary, Cell Line (PMID 25178734)
- 3,5-dimethylaminophenol results in increased glutathione biosynthetic process, in Ovary, Cell Line, Cell Nucleus (PMID 25178734)
- 3,5-dimethylaminophenol results in increased glutathione biosynthetic process, in Ovary, Cell Line, Cytoplasm (PMID 25178734)
- 3,5-dimethylaminophenol results in decreased glutathione transferase activity, in Ovary, Cell Line, Cytoplasm (PMID 25178734)
- [Ascorbic Acid co-treated with 3,5-dimethylaminophenol] results in increased glutathione transferase activity, in Ovary, Cell Line, Cell Nucleus (PMID 25178734)
- Ascorbic Acid inhibits the reaction [3,5-dimethylaminophenol results in decreased glutathione transferase activity], in Ovary, Cell Line, Cytoplasm (PMID 25178734)
- 3,5-dimethylaminophenol results in increased histone acetyltransferase activity, in Ovary, Cell Line, Cell Nucleus (PMID 25178734)
- Ascorbic Acid inhibits the reaction [3,5-dimethylaminophenol results in increased histone acetyltransferase activity], in Ovary, Cell Line, Cell Nucleus (PMID 25178734)
- 3,5-dimethylaminophenol results in decreased histone deacetylase activity, in Ovary, Cell Line, Cell Nucleus (PMID 25178734)
- Ascorbic Acid inhibits the reaction [3,5-dimethylaminophenol results in decreased histone deacetylase activity], in Ovary, Cell Line, Cell Nucleus (PMID 25178734)
- 3,5-dimethylaminophenol results in increased histone H3 acetylation, in Ovary, Cell Line, Cell Nucleus (PMID 25178734)
- Ascorbic Acid inhibits the reaction [3,5-dimethylaminophenol results in increased histone H3 acetylation], in Ovary, Cell Line, Cell Nucleus (PMID 25178734)
- 3,5-dimethylaminophenol results in increased histone H4 acetylation, in Ovary, Cell Line, Cell Nucleus (PMID 25178734)
- Ascorbic Acid inhibits the reaction [3,5-dimethylaminophenol results in increased histone H4 acetylation], in Ovary, Cell Line, Cell Nucleus (PMID 25178734)
- 3,5-dimethylaminophenol results in increased lipid catabolic process, in Ovary, Cell Line, Cytoplasm (PMID 25178734)
- 3,5-dimethylaminophenol results in increased lipid catabolic process, in Ovary, Cell Line, Cell Nucleus (PMID 25178734)
- Ascorbic Acid inhibits the reaction [3,5-dimethylaminophenol results in increased lipid catabolic process], in Ovary, Cell Line, Cytoplasm (PMID 25178734)
- Ascorbic Acid inhibits the reaction [3,5-dimethylaminophenol results in increased lipid catabolic process], in Ovary, Cell Line, Cell Nucleus (PMID 25178734)
- 3,5-dimethylaminophenol results in increased negative regulation of mitotic cell cycle, in Ovary, Cell Line, Cell Nucleus (PMID 25178734)
- Ascorbic Acid inhibits the reaction [3,5-dimethylaminophenol results in increased negative regulation of mitotic cell cycle], in Ovary, Cell Line, Cell Nucleus (PMID 25178734)
- 3,5-dimethylaminophenol results in increased protein oxidation, in Ovary, Cell Line, Cytoplasm (PMID 25178734)
- 3,5-dimethylaminophenol results in increased protein oxidation, in Ovary, Cell Line, Cell Nucleus (PMID 25178734)
- Ascorbic Acid inhibits the reaction [3,5-dimethylaminophenol results in increased protein oxidation], in Ovary, Cell Line, Cytoplasm (PMID 25178734)
- Ascorbic Acid inhibits the reaction [3,5-dimethylaminophenol results in increased protein oxidation], in Ovary, Cell Line, Cell Nucleus (PMID 25178734)
- 3,5-dimethylaminophenol results in increased reactive oxygen species biosynthetic process, in Ovary, Cell Line (PMID 25178734)
- Ascorbic Acid inhibits the reaction [3,5-dimethylaminophenol results in increased reactive oxygen species biosynthetic process], in Ovary, Cell Line (PMID 25178734)
- 3,5-dimethylaminophenol results in increased superoxide dismutase activity, in Ovary, Cell Line, Cell Nucleus (PMID 25178734)
- 3,5-dimethylaminophenol results in increased superoxide dismutase activity, in Ovary, Cell Line, Cytoplasm (PMID 25178734)
- Ascorbic Acid inhibits the reaction [3,5-dimethylaminophenol results in increased superoxide dismutase activity], in Ovary, Cell Line, Cell Nucleus (PMID 25178734)
- Ascorbic Acid inhibits the reaction [3,5-dimethylaminophenol results in increased superoxide dismutase activity], in Ovary, Cell Line, Cytoplasm (PMID 25178734)
- 3,5-dimethylaminophenol results in decreased thioredoxin-disulfide reductase activity, in Ovary, Cell Line, Cell Nucleus (PMID 25178734)
- 3,5-dimethylaminophenol results in decreased thioredoxin-disulfide reductase activity, in Ovary, Cell Line, Cytoplasm (PMID 25178734)
- Ascorbic Acid inhibits the reaction [3,5-dimethylaminophenol results in decreased thioredoxin-disulfide reductase activity], in Ovary, Cell Line, Cell Nucleus (PMID 25178734)
- Ascorbic Acid inhibits the reaction [3,5-dimethylaminophenol results in decreased thioredoxin-disulfide reductase activity], in Ovary, Cell Line, Cytoplasm (PMID 25178734)
